MRI1: innate immunity interactions
Curated in InnateDB. Organism: Homo sapiens.

MRI1 physically associates with MRI1 (physical association). pull down, epithelial cell, embryonic kidney cell line, PMID 16189514; affinity chromatography technology, PMID 16189514